Pathway figure: IAA3-mediated repression of PIF proteins coordinates light and auxin signaling in Arabidopsis
Paper: IAA3-mediated repression of PIF proteins coordinates light and auxin signaling in Arabidopsis. Yulin Xi, et al. PLoS Genet. 2021 Feb;17(2):e1009384. PMC7924758, Fig 7
Text mining of the figure suggests these Homo sapiens genes: TNFSF14, TLR1

Caption: The different responses of specific seedling tissues to changing light conditions and auxin reflect different patterns of IAA and PIF activity in these tissues. In young leaves, low light is perceived by photoreceptors and then triggers the accumulation of PIFs, leading to increased YUCCA expression and auxin abundance. The auxin in the leaves is transported to the hypocotyl, in which IAA3 is degraded through the TIR1-mediated proteasome pathway, releasing the inhibition of several transcription factors including PIFs, ARFs, and BZR1. The target genes of these transcription factors are activated to promote hypocotyl elongation. When the light conditions are sufficiently high, PIF accumulation in the leaves is reduced, leading to decreased YUCCA expression, and then reduced auxin levels in the leaves. Thus, the auxin in the hypocotyl which is transported from leaves is also reduced. Consequently, IAA3 represses PIFs, ARFs, and BZR1 in the hypocotyl. The blue arrows in the diagram represent auxin flow and the thickness of the arrows represent auxin level.
